Regulator: AR (androgen receptor) (part 2 of 3)
Species: Homo sapiens
Database: CollecTRI2
Regulator class: DNA-binding transcription factor
Content: signed links from curated resources and from text mining of abstracts (ExTRI2); counts in brackets are statements of an increase or a decrease

Activated targets, continued:
- EGFR: ExTRI2, TRRUST, GEREDB, NTNU Curated, DoRothEA_A (16 up, 6 down); PMID 11556855, 21613411, 15305378, 15650253, 17242169, 15288768, 19318561, 20610535 and 21 more
- MALT1 (MALT1 paracaspase): ExTRI2 (3 up, 0 down); PMID 37047218
- GREB1: ExTRI2, TRRUST (2 up, 0 down); PMID 16496412, 30644358, 23130941, 25864624
- RDH16: ExTRI2; PMID 16179381
- GPT2: ExTRI2; PMID 22167351
- ATP1B1: ExTRI2; PMID 9521705
- FGF7: ExTRI2 (2 up, 0 down); PMID 23925662, 27178620
- PLK1: ExTRI2; PMID 25927139
- SNAI2: ExTRI2, TFactS, DoRothEA_A (10 up, 1 down); PMID 16541421, 20610535, 27554677, 24648349, 32365531, 31685543, 22745193, 35168462
- MAPT (microtubule associated protein tau): ExTRI2, NTNU Curated; PMID 17698582, 35777535
- GAS5: ExTRI2; PMID 34184786, 32470500
- DDX25: ExTRI2 (3 up, 0 down); PMID 31555207, 23546600, 12734186
- KLK4: ExTRI2, TRRUST, TFactS, DoRothEA_A (5 up, 2 down); PMID 12539223, 10077646, 29249975, 28338058, 18471784, 19147544, 22911881, 22155408
- NOTCH1: ExTRI2; PMID 24512546, 33167316, 34034559
- FNTA: ExTRI2; PMID 32052578
- KRT20: ExTRI2; PMID 35047068
- PFKFB1: TFactS
- ZIC5: ExTRI2; PMID 36127329
- GRIP1 (glutamate receptor interacting protein 1): ExTRI2; PMID 11429409
- B2M: ExTRI2 (2 up, 0 down); PMID 27720946, 18562138, 16373395, 17986787
- RGS2: ExTRI2; PMID 32449815, 35168462
- MIR27A: ExTRI2; PMID 23451058, 22505583
- S100P: ExTRI2 (3 up, 0 down); PMID 12891627, 15474988
- TCF3: ExTRI2; PMID 26807321
- SLC1A5: ExTRI2 (2 up, 0 down); PMID 28507054, 24052624
- PARG: ExTRI2; PMID 32123273
- TFPI: ExTRI2; PMID 19169266
- EGF: ExTRI2; PMID 6793565, 8612551, 18667687
- SLC1A4: ExTRI2 (2 up, 0 down); PMID 28507054, 24052624
- PGC: ExTRI2, TFactS, DoRothEA_A (3 up, 0 down); PMID 8663058
- ESRRB: ExTRI2; PMID 23846226
- C16orf82: ExTRI2; PMID 31127190
- TUBB6: ExTRI2; PMID 22438565
- KLK3: ExTRI2, HTRI, TRRUST, TFactS, GOA, SIGNOR, NTNU Curated, DoRothEA_A (193 up, 18 down); PMID 7514587, 15557561, 14517289, 12958311, 17653089, 11994312, 11006269, 10547578 and 343 more
- IGF2: ExTRI2; PMID 25670076
- LRP6: ExTRI2; PMID 25954128
- CDH2: ExTRI2, TRRUST, TFactS, GEREDB, DoRothEA_A (9 up, 2 down); PMID 17297473, 18535113, 20610535, 29069764, 32365531, 23759306, 24329492, 20233707
- AURKC: ExTRI2; PMID 23634227
- GABBR1: ExTRI2; PMID 34448502
- NR1H3: ExTRI2; PMID 33453241
- HDAC6: ExTRI2; PMID 29180246
- ATM: ExTRI2, DoRothEA_A (4 up, 0 down); PMID 22566699, 33182844
- GSK3B: ExTRI2; PMID 30134822, 35777535
- ELK1: ExTRI2 (4 up, 0 down); PMID 30555747, 37326412, 26342199, 38122923, 35781489
- CREBBP: ExTRI2; PMID 18673534
- CDK2: ExTRI2 (3 up, 0 down); PMID 37555303, 23130941, 25271736, 4199740, 20347977
- TH: ExTRI2, TRRUST, GEREDB (6 up, 0 down); PMID 16356647, 9686937, 9385469
- CFLAR: ExTRI2, TFactS (5 up, 0 down); PMID 16720717, 15731171, 19095249, 27729622, 18790747, 23476140
- UPK2: ExTRI2; PMID 27622605
- SLC22A8: ExTRI2 (2 up, 0 down); PMID 15795901, 22530049
- SLC43A1: ExTRI2 (2 up, 0 down); PMID 34050700, 36344047
- NECTIN4: ExTRI2; PMID 38105538
- STEAP1: ExTRI2; PMID 25453051
- SLC38A3: ExTRI2; PMID 8437129
- SRY: ExTRI2; PMID 11585838
- POMC: ExTRI2, GEREDB (3 up, 0 down); PMID 18703637, 12575398, 24271034, 21303958
- MAK: ExTRI2, NTNU Curated (2 up, 0 down); PMID 16140973, 18673534, 21986944, 2410417
- TGFA: TRRUST; PMID 11556855
- IRX4: ExTRI2; PMID 37612286, 38076926
- IL12A: ExTRI2, CytReg (3 up, 0 down); PMID 26939703, 32755990
- FASN: ExTRI2, TFactS (6 up, 1 down); PMID 15048993, 36799021, 21809344, 30667363, 26894509, 9067276, 32103349
- EP300: ExTRI2, TRRUST (2 up, 1 down); PMID 22334658, 17409453, 11429409
- SELE: ExTRI2, GEREDB (2 up, 0 down); PMID 12020745
- KCNH2: ExTRI2, DoRothEA_A (2 up, 0 down); PMID 18599551
- PFKFB2: ExTRI2; PMID 20958264, 33492659
- HSP90AA1 (heat shock protein 90 alpha family class A member 1): ExTRI2, TFactS (2 up, 0 down); PMID 11867260, 28416760
- CCR2: GEREDB; PMID 19907077
- FAT3: ExTRI2; PMID 26318424
- SAT1: ExTRI2, GEREDB (3 up, 0 down); PMID 20460526, 24647988, 17371283
- STK39: ExTRI2, DoRothEA_A (2 up, 0 down); PMID 20610535, 11514053, 27720946
- DDT: TFactS, DoRothEA_A (2 up, 0 down); PMID 17553165
- ERBB2: ExTRI2, TRRUST (5 up, 5 down); PMID 21613411, 21741601, 19318561, 26044568, 34737261, 16740710, 25871401, 1353965 and 1 more
- PDGFA: ExTRI2; PMID 33157157
- BCL2L1: ExTRI2 (8 up, 1 down); PMID 18196538, 20083299, 21310825, 21187157, 15827323, 31894360
- HMGB1: ExTRI2; PMID 36776524
- PRKCD: ExTRI2, HTRI, TFactS, DoRothEA_A (3 up, 0 down); PMID 17178875, 17553165
- TSC22D1: ExTRI2; PMID 17986787, 16373395
- MT2A: TFactS, DoRothEA_A; PMID 11191077, 17721441, 20610535
- NANOG (Nanog homeobox): ExTRI2 (4 up, 0 down); PMID 25175748, 27167111
- GADD45A: ExTRI2; PMID 17935158
- KDM7A: ExTRI2; PMID 30183076
- DLX1: ExTRI2 (4 up, 0 down); PMID 34493733
- EHF: ExTRI2; PMID 33414441
- KRT18: TFactS, DoRothEA_A (2 up, 0 down); PMID 11867260
- FAM3B: ExTRI2; PMID 37847647
- PMEPA1: ExTRI2, HTRI, TRRUST, TFactS, DoRothEA_A (4 up, 0 down); PMID 20610535, 16213525, 17075604, 18703514, 10873380, 17553164, 24694733, 19597533 and 3 more
- SLC39A6: ExTRI2; PMID 8865163
- CEACAM1: ExTRI2, GEREDB (3 up, 0 down); PMID 11694347
- EZR: ExTRI2, GEREDB (2 up, 0 down); PMID 16873375
- SOCS2: ExTRI2; PMID 24280133
- AIRE: ExTRI2 (2 up, 0 down); PMID 27072778
- IL33: ExTRI2; PMID 35025767
- DHCR24: ExTRI2; PMID 18762779, 22405892, 16020662, 27526323
- TRPM8: ExTRI2, GEREDB (5 up, 1 down); PMID 15947109, 31501416, 21947852, 20043080, 37082258
- DLG4 (discs large MAGUK scaffold protein 4): ExTRI2; PMID 37305050
- MAP4K4: ExTRI2; PMID 34475205
- TGM4: ExTRI2 (2 up, 0 down); PMID 22362749, 27073450
- ATP2B4: ExTRI2, DoRothEA_A (3 up, 0 down); PMID 17721441, 20610535, 33355366
- KLLN: ExTRI2 (3 up, 0 down); PMID 24356815, 23386643, 23418309
- KLF4: ExTRI2 (2 up, 0 down); PMID 27721402, 27991915, 35512605
- TLE5 (TLE family member 5, transcriptional modulator): ExTRI2; PMID 20163360
- GLCCI1: ExTRI2, NTNU Curated (2 up, 0 down); PMID 8843413
- CCNE1: ExTRI2; PMID 37555303
- TMSB4X: ExTRI2, GEREDB (2 up, 0 down); PMID 17916567
- ABCC4: ExTRI2; PMID 17003774, 16020662
- CCNA1: ExTRI2; PMID 31381135
- ADCY8: ExTRI2; PMID 4708331
- DUSP2: ExTRI2; PMID 35977797
- EPCAM: ExTRI2; PMID 32132025
- KIF4A: ExTRI2; PMID 31796514
- DUSP1 (dual specificity phosphatase 1): ExTRI2; PMID 24615402, 32754596
- CYP27A1 (cytochrome P450 family 27 subfamily A member 1): ExTRI2 (3 up, 1 down); PMID 21134350, 30563407, 17482558
- PKIB: ExTRI2; PMID 31289138
- MMP2: ExTRI2, HTRI (7 up, 0 down); PMID 16888681, 20610535, 18612129, 18281488, 27330033, 25724186, 12697668, 33341427 and 2 more
- FUS: ExTRI2; PMID 23062703, 31736422
- HSD17B13: ExTRI2 (2 up, 0 down); PMID 8380373, 31614207
- ETV1: ExTRI2, TRRUST, NTNU Curated (9 up, 0 down); PMID 19789348, 17634427, 17505060, 17259299, 32296610
- HIF1A: ExTRI2 (2 up, 0 down); PMID 28416760, 27196763
- NAT1: ExTRI2, TRRUST, SIGNOR (5 up, 0 down); PMID 17210686
- MSN (moesin): ExTRI2; PMID 24065547
- CHPT1 (choline phosphotransferase 1): ExTRI2; PMID 32917955
- CPD (carboxypeptidase D): ExTRI2; PMID 24433040
- AVP (arginine vasopressin): ExTRI2, TFactS (2 up, 0 down); PMID 14960012, 23999123, 23583766, 17412808, 7850490
- ABCB6: ExTRI2; PMID 26318424
- GNRHR: ExTRI2 (3 up, 0 down); PMID 33872733
- PCGEM1: ExTRI2 (2 up, 0 down); PMID 25744782, 28668854, 11050243
- CNN2: ExTRI2; PMID 23576568
- ZBTB16: ExTRI2, DoRothEA_A (2 up, 0 down); PMID 20610535, 24512546, 16637071, 15065091
- PLAG1: ExTRI2 (12 up, 0 down); PMID 29285272, 11238180, 21932429, 22473899, 15923603, 15640443, 23270728, 23130941 and 13 more
- MMP9: ExTRI2, GEREDB (11 up, 0 down); PMID 20083299, 18281488, 23715826, 31381135, 25301736, 27121597, 27210747, 35386201 and 5 more
- GSTT2: TFactS; PMID 17553165
- TGFB2: ExTRI2; PMID 23925662, 22525354
- MIR27B: ExTRI2; PMID 36127329
- PRDX4: ExTRI2; PMID 35697073
- PARP1: ExTRI2; PMID 27994514
- TXN: ExTRI2; PMID 10416835
- MIR133B: ExTRI2 (3 up, 0 down); PMID 23451058, 25728837, 31978895
- HOXB13: ExTRI2 (2 up, 1 down); PMID 19013255, 32540218
- MAOA: ExTRI2, TFactS, GOA (2 up, 0 down); PMID 16728402, 33513133
- NR1I2: ExTRI2 (2 up, 1 down); PMID 32682830, 33685126
- AHSG: ExTRI2, DoRothEA_A (2 up, 0 down); PMID 25011927
- AARD: ExTRI2 (2 up, 0 down); PMID 27959439
- PIK3R1: ExTRI2; PMID 14668339
- EPB41L4B: ExTRI2, GOA (2 up, 0 down); PMID 14521927, 14576147
- LPCAT1: ExTRI2; PMID 23949154
- ADAM9: ExTRI2, GEREDB (5 up, 1 down); PMID 17342749, 35141012

Repressed targets (345):
- NDRG1: ExTRI2, TRRUST, DoRothEA_A (1 up, 1 down); PMID 17075604, 34512147, 32509400, 23130941, 28416760
- DECR1: ExTRI2; PMID 32686647
- CLK3: TRRUST, SIGNOR (0 up, 4 down); PMID 16281084
- TYMS: ExTRI2; PMID 21243325
- TGFBI: ExTRI2 (0 up, 2 down); PMID 28811384
- ZNF438: ExTRI2; PMID 27122218
- PRKAB1 (protein kinase AMP-activated non-catalytic subunit beta 1): ExTRI2; PMID 24129850
- CDKN2B: ExTRI2; PMID 34513844
- HAS2: ExTRI2; PMID 27169756
- MID1: ExTRI2, TRRUST; PMID 24913494
- SLTM (SAFB like transcription modulator): ExTRI2 (0 up, 3 down); PMID 26806347
- CHST11: ExTRI2 (1 up, 1 down); PMID 35963852
- BRCA1: ExTRI2 (1 up, 2 down); PMID 18673534, 32134529, 11437399
- CYP19A1: ExTRI2, GEREDB (6 up, 5 down); PMID 10940736, 12600681, 2289019, 18287941, 33662476, 37152943, 9593936, 9365212 and 6 more
- GABARAPL1: ExTRI2; PMID 26050226
- TRIM59: ExTRI2 (0 up, 4 down); PMID 36544044
- LINC01126: ExTRI2 (0 up, 3 down); PMID 38214432
- CD276: ExTRI2 (1 up, 1 down); PMID 37452083, 27801901, 36323882
- MT3: ExTRI2; PMID 24648996
- BMP4: ExTRI2, NTNU Curated (0 up, 2 down); PMID 24794868, 32916121
- PTPRK: ExTRI2; PMID 23451058
- F3: ExTRI2 (1 up, 2 down); PMID 29427323
- MAPK14: ExTRI2 (3 up, 3 down); PMID 35982617, 17178875, 34526063, 18330893
- MIR34A: ExTRI2; PMID 25797256
- BMP1 (bone morphogenetic protein 1): ExTRI2; PMID 32916121
- ZFHX3: ExTRI2 (1 up, 1 down); PMID 34953044, 37612283
- CCNB1: ExTRI2, NTNU Curated (1 up, 5 down); PMID 22508987, 24574517
- TP63: ExTRI2 (1 up, 1 down); PMID 21303954, 27760825, 20670103, 22403609
- CYP3A4: ExTRI2 (0 up, 2 down); PMID 32682830, 9029268
- ACP5: ExTRI2; PMID 33753989, 9275063
- TSC2: ExTRI2, TRRUST (0 up, 2 down); PMID 21036700, 24318044, 22194994
- VDR: ExTRI2, GEREDB (0 up, 6 down); PMID 16425262, 15805579, 21552398, 23105897
- MIR29A: ExTRI2 (0 up, 2 down); PMID 26052614, 23960076
- VIM: ExTRI2, TRRUST, GEREDB (0 up, 6 down); PMID 18535113, 32365531, 24122992, 33441906
- RELA: TRRUST, DoRothEA_A (0 up, 2 down); PMID 18386814
- PRMT6: ExTRI2 (0 up, 2 down); PMID 26690413
- JAK1: ExTRI2; PMID 27053681
- PPARG: ExTRI2 (0 up, 5 down); PMID 26945682, 23492366, 36230969
- CDC42 (cell division cycle 42): ExTRI2; PMID 28089832
- KRAS: ExTRI2, GEREDB (1 up, 2 down); PMID 8423674, 24172884
- PRDM16 (PR/SET domain 16): ExTRI2 (0 up, 3 down); PMID 37211698, 10375141
- SALL1: ExTRI2 (1 up, 1 down); PMID 24742196
- TPD52: ExTRI2 (1 up, 1 down); PMID 37564195, 33446905
- IL6ST: ExTRI2, TFactS; PMID 27053681
- ITGB6: ExTRI2; PMID 35188070
- ADARB1: ExTRI2 (0 up, 2 down); PMID 32052578, 31846689
- GRP: ExTRI2; PMID 29534195, 19359382
- ZEB2: ExTRI2 (3 up, 1 down); PMID 24812058
- MAPK8: ExTRI2; PMID 18472959
- BCL2: ExTRI2 (3 up, 3 down); PMID 17655826, 9886853, 22164193, 33431795, 37686282, 29323792, 30521479
- CAT (catalase): ExTRI2 (4 up, 5 down); PMID 9282332, 9188499, 1334007, 25322848, 2082179, 1326316, 17325745
- STAT3: ExTRI2 (3 up, 2 down); PMID 11322786, 25339999, 18703637, 23982944
- SLC71A1: ExTRI2; PMID 28089832
- ANGPT2: ExTRI2 (0 up, 2 down); PMID 34004215
- CPT1B: ExTRI2; PMID 32648618
- CYP1A2: ExTRI2, NTNU Curated (1 up, 1 down); PMID 19270430, 23603339
- RB1: ExTRI2; PMID 31319068
- SUZ12: ExTRI2; PMID 23451058
- TNFRSF11B: ExTRI2 (0 up, 2 down); PMID 12153751, 15131013
- CDK6: ExTRI2, TRRUST; PMID 15790678, 22362749, 24505496
- CHEK2: ExTRI2; PMID 26573794
- CENPA: ExTRI2; PMID 37488766
- DEPTOR: ExTRI2 (0 up, 2 down); PMID 26558456
- ID1: ExTRI2 (1 up, 2 down); PMID 19201527, 22819717
- FN1: ExTRI2, TRRUST, GOA (1 up, 2 down); PMID 21055159, 14521927, 27122218, 33441906
- CEBPD: ExTRI2 (1 up, 1 down); PMID 24810056, 20634343
- PDCD4: ExTRI2 (1 up, 1 down); PMID 35573679, 31632533
- MCM7: ExTRI2, GEREDB; PMID 18988800, 21603321
- BAX: ExTRI2 (2 up, 1 down); PMID 11535706, 12914534, 19010821, 33911645
- TNF: ExTRI2, CytReg, GEREDB (4 up, 2 down); PMID 19907077, 24688120, 37061126, 34475205, 22040886
- PLAU (plasminogen activator, urokinase): NTNU Curated (0 up, 2 down); PMID 11745419, 11676474
- CRH: ExTRI2, TRRUST, SIGNOR, GEREDB (0 up, 5 down); PMID 16446741, 31074799
- SOX4: ExTRI2, DoRothEA_A (2 up, 2 down); PMID 17721441, 20610535, 26015225
- SRD5A3: ExTRI2, TRRUST, NTNU Curated (0 up, 2 down); PMID 22194926
- MIR135B: ExTRI2; PMID 25907805
- GPER1: ExTRI2 (0 up, 10 down); PMID 35018219, 29059676, 25287069
- L1CAM: ExTRI2; PMID 25510351
- CCL5: ExTRI2, NTNU Curated; PMID 21920200, 27725899
- CAMK2G: ExTRI2; PMID 17387273
- BTG2 (BTG anti-proliferation factor 2): TRRUST, SIGNOR (0 up, 4 down); PMID 16281084
- E2F1 (E2F transcription factor 1): ExTRI2 (2 up, 2 down); PMID 28416760, 32354165, 24122992, 21871886
- ULK2: ExTRI2 (0 up, 2 down); PMID 31966605
- SGK1: ExTRI2 (1 up, 1 down); PMID 21712449, 21563193, 26646795, 21809344, 24615402, 26267320
- MIR421: ExTRI2; PMID 26827675
- CDH11 (cadherin 11): ExTRI2, TRRUST, GEREDB, NTNU Curated (1 up, 2 down); PMID 20191612
- PRKD1 (protein kinase D1): ExTRI2; PMID 27255895
- ROR2: ExTRI2; PMID 37552603
- CHRM4: ExTRI2; PMID 37142586
- ABCA1: ExTRI2, NTNU Curated (1 up, 2 down); PMID 15520169, 23451058
- UGT2B17 (UDP glucuronosyltransferase family 2 member B17): ExTRI2, IntAct, NTNU Curated (2 up, 4 down); PMID 26175416, 18281521, 28404691, 27307252, 33258507, 24861263, 23270728
- FSCN1: ExTRI2 (0 up, 3 down); PMID 37875732
- GSK3A: ExTRI2; PMID 27941939
- HMMR: ExTRI2, TRRUST, GEREDB, NTNU Curated; PMID 18174258, 37673961
- PAQR5: ExTRI2; PMID 29249975
- POU3F2: ExTRI2 (0 up, 2 down); PMID 27784708, 29396873
- LNPEP: ExTRI2; PMID 33862456
- RAB13: ExTRI2; PMID 23451058
- CLDN3: ExTRI2 (1 up, 1 down); PMID 21543771, 36614243
- KRT8: ExTRI2, DoRothEA_A (1 up, 2 down); PMID 1370816, 7525090, 32676386
- MIR760: ExTRI2; PMID 32415054
- LEF1: ExTRI2; PMID 32982312
- SOST: ExTRI2; PMID 26393301, 19821763
- VEGFC: ExTRI2 (0 up, 3 down); PMID 32943729, 29030639
- TXNIP: ExTRI2; PMID 25639671
- TNFRSF1B: ExTRI2; PMID 7476976
- CD8A: ExTRI2; PMID 35748591
- PRL: ExTRI2 (1 up, 3 down); PMID 25799562, 3100274, 8288699, 33998165, 6715064
- SHH: ExTRI2 (1 up, 1 down); PMID 22131072, 25868783, 31963388
- GPX2: ExTRI2; PMID 22911881
- TCF4: ExTRI2; PMID 29666833
- ANKRD1: ExTRI2; PMID 23811403
- TWIST1: ExTRI2 (2 up, 3 down); PMID 32296610, 32365531, 28223364
- CDK13: ExTRI2; PMID 23451058
- IL17A: ExTRI2 (0 up, 2 down); PMID 30127088
- WT1: ExTRI2; PMID 22238403
- TP73: ExTRI2 (1 up, 1 down); PMID 23386643, 33064378
- MSMO1: ExTRI2; PMID 23451058
- MITF: ExTRI2; PMID 37070131
- NGFR: ExTRI2; PMID 2154035
- SMAD3: ExTRI2, NTNU Curated (1 up, 2 down); PMID 20739403, 33294922, 16597033
- ESR1: ExTRI2, GEREDB (3 up, 8 down); PMID 15772083, 21750267, 25076121, 29137314, 19638585, 26487496, 27015557, 27496708 and 1 more
- PBX1: ExTRI2; PMID 16637071
- NR2C2 (nuclear receptor subfamily 2 group C member 2): ExTRI2; PMID 21515881
- STAR: ExTRI2; PMID 14630719
- TERT (telomerase reverse transcriptase): ExTRI2 (1 up, 1 down); PMID 30070724, 17991730, 20571066
- CCR1: ExTRI2; PMID 16969502
- GIT1: ExTRI2; PMID 11401523
- IKBKE: ExTRI2; PMID 17259348, 27577074
- SPOP: ExTRI2; PMID 25274033, 31481421
- HK3: ExTRI2 (0 up, 2 down); PMID 18245536, 36370857, 19079621, 31806771
- NRIP1 (nuclear receptor interacting protein 1): ExTRI2; PMID 25228652
- MANF: ExTRI2; PMID 36322628
- RBP4: ExTRI2 (0 up, 2 down); PMID 22415878
- GAPDH: ExTRI2; PMID 17562539
- EGR3: ExTRI2; PMID 34391846
- IL1B: ExTRI2 (2 up, 3 down); PMID 36561929, 37061126, 31389012
- ACSL4 (acyl-CoA synthetase long chain family member 4): ExTRI2 (0 up, 3 down); PMID 33077484
- HNF4A: ExTRI2; PMID 12944908
- MYC: ExTRI2, TRRUST, NTNU Curated, DoRothEA_A (14 up, 17 down); PMID 24512546, 12799378, 20610535, 18218096, 34911936, 23530127, 24948876, 11532875 and 32 more
- CD274: ExTRI2 (1 up, 7 down); PMID 37059268, 35915245, 32579541, 34422798, 37147019, 37373038
- GHR: ExTRI2; PMID 8969286
- TNFSF13B (TNF superfamily member 13b): ExTRI2 (0 up, 2 down); PMID 29802242
- AKR1C3: ExTRI2, TRRUST, SIGNOR, DoRothEA_A (0 up, 5 down); PMID 22971343, 36596844
- IL10: ExTRI2 (1 up, 1 down); PMID 32908142, 31389012
- PA2G4: ExTRI2; PMID 24798454, 15583694
- SRSF4: ExTRI2 (0 up, 2 down); PMID 26308373
- SESN1: ExTRI2, TRRUST, GEREDB; PMID 16751804
- TMEM270: TFactS; PMID 17624924
- GNRH1: ExTRI2, GEREDB (4 up, 14 down); PMID 19680559, 15744016, 22074952, 22877652, 9492044, 9221909, 29618656, 7987370 and 5 more
- XBP1: ExTRI2 (1 up, 1 down); PMID 24512546, 31804970, 18516291
- EZH2: ExTRI2 (6 up, 5 down); PMID 32464306, 27341160, 30150059, 20881251, 22805308, 20478051, 26573802, 32805266 and 4 more
- KIAA1217: ExTRI2, TFactS, DoRothEA_A (0 up, 4 down); PMID 17624924, 20610535
- SIRT1: ExTRI2; PMID 26902145
- BRIX1: ExTRI2 (0 up, 2 down); PMID 33652650
- EIF4E: ExTRI2; PMID 25605250
- KLK14: ExTRI2; PMID 22505522, 19383315
- CPNE3: ExTRI2; PMID 23451058
- WNT11: ExTRI2; PMID 15520198
- RPS6KB1: ExTRI2 (1 up, 1 down); PMID 17262801, 30523261
- SNAI1: ExTRI2, TFactS (2 up, 2 down); PMID 16541421, 28302679, 32365531, 24648349
- PLAT: ExTRI2 (0 up, 2 down); PMID 27130232, 33559058
- IGFBP3 (insulin like growth factor binding protein 3): ExTRI2, TRRUST, DoRothEA_A (1 up, 1 down); PMID 23859805, 20610535, 16541420, 22073224, 36323713, 7532576, 7533776
- CERK: ExTRI2 (0 up, 3 down); PMID 34503116
- WNT5A: ExTRI2 (1 up, 1 down); PMID 32982312, 26467701
- SLC7A5: ExTRI2 (0 up, 2 down); PMID 26682754, 36344047, 22007000
- KCNMA1: ExTRI2 (1 up, 2 down); PMID 29713287, 31527359
- OAT (ornithine aminotransferase): ExTRI2, TFactS (2 up, 1 down); PMID 17553165, 31863
- SPARCL1: ExTRI2; PMID 26294211
- SPINK1 (serine peptidase inhibitor Kazal type 1): ExTRI2 (0 up, 3 down); PMID 31959826
- CYP4F3: ExTRI2; PMID 2930595
- MIR146B: ExTRI2 (0 up, 4 down); PMID 37220080
- RAB9A (RAB9A, member RAS oncogene family): ExTRI2; PMID 33862456
- STIM1: ExTRI2, TRRUST; PMID 21432868, 31299143
- MAP1LC3A: ExTRI2 (0 up, 3 down); PMID 31574376, 25140630
- CSF1: ExTRI2; PMID 30894518
- BMX (BMX non-receptor tyrosine kinase): ExTRI2; PMID 30012673, 20570899
- PAWR: ExTRI2; PMID 17185378
- MMP1: ExTRI2, GEREDB (1 up, 2 down); PMID 17636177, 8798622, 26305549
- ACKR3: ExTRI2 (0 up, 5 down); PMID 30952632, 30224544, 28596572, 6553104
- CNTFR: ExTRI2; PMID 9581976
- HSPB8: ExTRI2; PMID 32885168
- RTN1: ExTRI2; PMID 26036626
- CAV1 (caveolin 1): ExTRI2, TFactS (2 up, 3 down); PMID 24218937, 34983378, 31081050, 24375805, 12185081
- PIPOX (pipecolic acid and sarcosine oxidase): ExTRI2 (3 up, 1 down); PMID 26339363
- PFN2: ExTRI2; PMID 35413990
- WWOX: ExTRI2; PMID 15580310
- KIFC1: ExTRI2 (0 up, 3 down); PMID 38003261
- SHBG: ExTRI2 (1 up, 1 down); PMID 22038041, 18192296
- GSN: ExTRI2, GEREDB (1 up, 1 down); PMID 18673534
- AR: NTNU Curated; PMID 11181525, 10385425, 18178153
- PHB1: ExTRI2 (0 up, 3 down); PMID 21552398, 37210546
- LASP1: ExTRI2 (0 up, 3 down); PMID 27775154
- CHRM1: ExTRI2, TFactS (0 up, 4 down); PMID 17624924, 32205868
- XIAP: ExTRI2, TRRUST (1 up, 1 down); PMID 20589722
- RUNX2: ExTRI2, TFactS (0 up, 4 down); PMID 19389811, 34454588
- SIAH2: ExTRI2 (0 up, 2 down); PMID 33937036
- HDC: ExTRI2 (1 up, 1 down); PMID 3396328, 31863
- MIRLET7C: ExTRI2; PMID 23503464
- OXT (oxytocin/neurophysin I prepropeptide): ExTRI2 (2 up, 2 down); PMID 28447621, 29556396
- GRB10: ExTRI2, DoRothEA_A (0 up, 2 down); PMID 24931201, 20610535, 33038264, 29544736
- TCF7: ExTRI2 (1 up, 4 down); PMID 35420889, 28220803
- LDLR: ExTRI2 (0 up, 3 down); PMID 9275065, 35599686
- CCL20: ExTRI2; PMID 36479732
- DDR2: ExTRI2; PMID 36247266
- HSPA1A: ExTRI2, GEREDB (1 up, 2 down); PMID 20043082
- CYP7B1 (cytochrome P450 family 7 subfamily B member 1): ExTRI2, TRRUST, SIGNOR (0 up, 5 down); PMID 16630558
